Reaction: Aspartyl-Histidyl-Cysteine [side 1] = Aspartyl-Histidyl-Cysteine [side 2]
Mass and charge balanced. Transport between compartments.
Compounds:
- Aspartyl-Histidyl-Cysteine (MNXM744651; biggM:asphiscys), C13H18N5O6S, charge -1, SMILES N[C@H](CC(=O)[O-])C(=O)N[C@@H](CC1=CNC=N1)C(=O)N[C@H](CS)C(=O)O

The same reaction in each source database:
- BiGG: Aspartyl-Histidyl-Cysteine [model boundary] = Aspartyl-Histidyl-Cysteine [extracellular]

Names: Exchange of AspHisCys

Source identifiers: BiGG EX_asphiscys_e
MetaNetX MNXR156717
